Advances in therapeutic development for spinal muscular atrophy
Advances in therapeutic development for spinal muscular atrophy. Matthew D Howell, et al. Future Med Chem. ;6(9):1081-1099. PMC4356243, Figure 5

Simplified version of intracellular MEK/ERK and AKT/CREB signaling pathways that affect SMN transcription, including the upstream regulators (NMDA, EGF, FGF, PDGF and BDNF). Activation of spinal cord NMDA receptors or inhibition of ERK by U0126 activates the AKT pathway leading to increased SMN2 transcription [,]. Activation of AKT triggers autophosphorylation of SRPK followed by its nuclear import and consequent phosphorylation of SR proteins that regulate alternative splicing []. Binding sites of transcription factors within SMN2 promoter are shown. In the inset for SMN2 pre-mRNA, exonic (coding) and intronic (non-coding) regions are indicated by boxes and lines, respectively. Two major SMN2 splice isoforms are shown at the bottom.EGFR: EGF receptor; FGFR: FGF receptor; NMDAR: NMDA receptor; PDGFR: PDGF receptor.

Possible Homo sapiens genes, matched automatically to the figure's text: BDNF, EGF, EGFR, GRB2, MICE, ELK1, SMN2, SRF
